Enteric nervous system development enabled by doc2a and ret Drer
Organism: Danio rerio
Type: Gene Ontology causal activity model
Gene products: doc2a, ret

Activities:
1. activity of doc2a [genetic interaction: PMID 36142117]
   is causally upstream of or within enteric nervous system development [genetic interaction: PMID 36142117]

2. activity of ret [genetic interaction: PMID 36142117]
   is causally upstream of or within enteric nervous system development [genetic interaction: PMID 36142117]

3. activity of doc2a [genetic interaction: PMID 36142117]
   is causally upstream of or within neuron projection development [genetic interaction: PMID 36142117]

4. activity of ret [genetic interaction: PMID 36142117]
   is causally upstream of or within neuron projection development [genetic interaction: PMID 36142117]
Other statements:
- enteric nervous system development
- molecular_function
- ret